HOMEZ
Organism: Homo sapiens
Identifier: Q8IX15
Protein name: Homeobox and leucine zipper protein Homez

Regulation collected from pathway and interaction resources:
Binding partners, no direction known: DEF6 [HINT, HuRI; PMID 33961781]; TEAD4 [HINT, HuRI; PMID 26871637]; TLE5 [HuRI, InnateDB; PMID 25416956]

Intercellular roles and location: intracellular